Butyrophenones
Canis lupus familiaris, Comparative Toxicogenomics Database, MeSH D002090

Interactions in context:
- DHRS4 protein results in increased reduction of Butyrophenones (PMID 17827741)
